Pathway figure: Suggested pathways of starch synthesis in source leaves
Paper: Most of ADP·glucose linked to starch biosynthesis occurs outside the chloroplast in source leaves. Edurne Baroja-Fernández, et al. Proc Natl Acad Sci U S A. 2004 Aug 31;101(35):13080-13085. PMC516520, F1

Caption: Suggested pathways of starch synthesis in source leaves. (A) “Classic model” according to which the starch biosynthetic process takes place exclusively in the chloroplast, segregated from the sucrose biosynthetic process taking place in the cytosol. (B) The alternative model in which both sucrose and starch biosynthetic pathways are interconnected by means of the ADPG-synthesizing activity catalyzed by SuSy. In A, starch is shown to be the end product of a unidirectional pathway, whereas B shows starch as an intermediate component of a cyclic gluconeogenic pathway. The enzyme activities that are involved are numbered as follows: 1 and 1′, fructose-1,6-bisphosphate aldolase; 2 and 2′, fructose 1,6-bisphosphatase; 3, PPi:fructose-6-phosphate phosphotransferase; 4 and 4′, phosphoglucoisomerase; 5 and 5′, phosphoglucomutase; 6, UGP; 7, SPS; 8, sucrose phosphate phosphatase; 9, AGP; 10, SS; 11, SP; 12, SuSy.
